Curated chemical-gene interactions, Comparative Toxicogenomics Database
Organism: Canis lupus familiaris

The compound affects the expression of protein:
- ESR1 (PMID 16483645)

The compound binds to protein:
- PGR (PMID 16054490)

Compound: Progesterone (MeSH D011374)
